Pathway figure: NKG2D-mediated tumor evasion
Paper: Natural killer group 2D receptor and its ligands in cancer immune escape. Shixin Duan, et al. Mol Cancer. 2019;18:29. PMC6391774, F3

Caption: NKG2D-mediated tumor evasion. PGE2 binds to EP2/4 and inhibits NKG2D transcription via the AC/cAMP/PKA pathway. Kynurenine inhibits NKG2D transcription via the JNK pathway. Tregs and MDSCs secrete cytokines, such as TGF-β, and inhibit NKG2D expression. The tumor itself can also express NKG2D receptor, which binds to NKG2DL on adjacent tumor cells, activates the PI3K/AKT/mTOR signaling pathway, and promotes tumor proliferation
